benzyloxyresorufin
Gallus gallus, Comparative Toxicogenomics Database, MeSH C057754

Interactions in context:
- CYP1A1 protein results in increased metabolism of benzyloxyresorufin (PMID 23474502)
